Text mining of the figure suggests these Homo sapiens genes: CXCL2, IFNG, PTER, IL6, CTSL, CTSK

Caption: The most correlated signaling pathway was the rheumatoid arthritis pathway (http://www.kegg.jp/kegg-bin/show_pathway?map05323). The red boxes represent the selected differentially expressed proteins.
Paper: Effect of interleukin-1β and tumor necrosis factor α gene silencing on mouse gastric cancer cell proliferation and migration. ZHONGWEI SUN, et al. Oncol Lett. 2016 Apr;11(4):2559-2565. PMC4812115, F5
Pathway figure: Most correlated signaling pathway was the rheumatoid arthritis pathway (http://www.kegg.jp/kegg-bin/show_pathway?map05323)
